(D/LGal)1 (Gal)3 (Glc)1 (GlcNAc)3 (LFuc)2
KEGG glycan G02808

Properties:
* Mass: 1730.6
* Composition: (D/LGal)1 (Gal)3 (Glc)1 (GlcNAc)3 (LFuc)2

Cross-references:
* CCSD
* GlyTouCan: G19585OU
* JCGGDB: JCGG-STR009757
